Reaction: H+ + NADPH + 4-Carboxybenzaldehyde <-> NADP+ + 4-Carboxybenzyl alcohol (SABIO-RK)
MetaNetX Reaction: MNXR132891

Bos taurus: alcohol dehydrogenase (NADP+) (EC 1.1.1.2), AKR1A1 (Q3ZCJ2). Source: Purification and Characterization of a Reduced Nicotinamide Adenine Dinucleotide Phosphate-linked Aldehyde Reductase from Brain (PMID 4393513).
  - 4-Carboxybenzaldehyde + NADPH => 4-Carboxybenzyl alcohol + NADP+; pH 7, 22 °C; Km(4-Carboxybenzaldehyde) 4e-06 M, Vmax 7.183e-07 mol s^-1 g^-1
Gallus gallus: alcohol dehydrogenase (NADP+) (EC 1.1.1.2). Source: Isolation and characterization of multiforms of aldehyde reductase in chicken kidney (PMID 6343086).
  - NADPH + 4-Carboxybenzaldehyde + H+ => NADP+ + 4-Carboxybenzyl alcohol; tissue kidney; rate law Michaelis-Menten; pH 6, 25 °C; Km(4-Carboxybenzaldehyde) 5.6e-05 M, concentration(NADPH) 8e-05 M, Vmax 0.0004133 mol s^-1 g^-1, concentration(4-Carboxybenzaldehyde) 0 to 0.0037 M
  - NADPH + H+ + 4-Carboxybenzaldehyde => 4-Carboxybenzyl alcohol + NADP+; tissue kidney; rate law Michaelis-Menten; pH 6, 25 °C; concentration(NADPH) 8e-05 M, Km(4-Carboxybenzaldehyde) 0.00032 M, Vmax 3.317e-05 mol s^-1 g^-1, concentration(4-Carboxybenzaldehyde) 0 to 0.0037 M
  - H+ + 4-Carboxybenzaldehyde + NADPH => 4-Carboxybenzyl alcohol + NADP+; tissue kidney; rate law Michaelis-Menten; pH 6, 25 °C; concentration(NADPH) 8e-05 M, concentration(4-Carboxybenzaldehyde) 0 to 0.0037 M, Vmax 0.0005167 mol s^-1 g^-1, Km(4-Carboxybenzaldehyde) 6.2e-05 M
Homo sapiens: carbonyl reductase (NADPH) (EC 1.1.1.184), CBR3 (O75828). Source: Carbonyl reductase from human testis: purification and comparison with carbonyl reductase from human brain and rat testis (PMID 1540623).
  - NADPH + H+ + 4-Carboxybenzaldehyde => NADP+ + 4-Carboxybenzyl alcohol; tissue testis; rate law Michaelis-Menten; 30 °C; Km(4-Carboxybenzaldehyde) 0.00038 M, concentration(NADPH) 0.0001 M
  - H+ + NADPH + 4-Carboxybenzaldehyde => 4-Carboxybenzyl alcohol + NADP+; tissue testis; rate law Michaelis-Menten; 30 °C; concentration(NADPH) 0.0001 M, Km(4-Carboxybenzaldehyde) 0.0004 M
  - NADPH + H+ + 4-Carboxybenzaldehyde => NADP+ + 4-Carboxybenzyl alcohol; tissue testis; rate law Michaelis-Menten; 30 °C; concentration(NADPH) 0.0001 M, Km(4-Carboxybenzaldehyde) 0.00065 M
  - 4-Carboxybenzaldehyde + H+ + NADPH => 4-Carboxybenzyl alcohol + NADP+; tissue brain; rate law Michaelis-Menten; 30 °C; Km(4-Carboxybenzaldehyde) 0.00054 M, concentration(NADPH) 0.0001 M
  - H+ + 4-Carboxybenzaldehyde + NADPH => NADP+ + 4-Carboxybenzyl alcohol; tissue brain; rate law Michaelis-Menten; 30 °C; Km(4-Carboxybenzaldehyde) 0.00137 M, concentration(NADPH) 0.0001 M
  - 4-Carboxybenzaldehyde + H+ + NADPH => NADP+ + 4-Carboxybenzyl alcohol; tissue brain; rate law Michaelis-Menten; 30 °C; Km(4-Carboxybenzaldehyde) 0.0006 M, concentration(NADPH) 0.0001 M
Homo sapiens: alcohol dehydrogenase (NADP+) (EC 1.1.1.2).
  - 4-Carboxybenzaldehyde + H+ + NADPH => 4-Carboxybenzyl alcohol + NADP+; rate law Michaelis-Menten; recombinant; pH 7, 25 °C; concentration(NADPH) 0.0002 M, kcat 6.967 ± 0.6833 s^-1, Km(4-Carboxybenzaldehyde) 2.4e-05 ± 1e-06 M, kcat/Km(4-Carboxybenzaldehyde) 2.833e+05 M^-1 s^-1
Homo sapiens: alcohol dehydrogenase (NADP+) (EC 1.1.1.2), AKR1A1 (P14550). Source: Purification and properties of NADPH-dependent aldehyde reductase from human liver (PMID 16919).
  - NADPH + H+ + 4-Carboxybenzaldehyde => 4-Carboxybenzyl alcohol + NADP+; tissue liver; rate law Michaelis-Menten; pH 7, 25 °C; kcat 7.3 s^-1, concentration(NADPH) 0.0001 M, Km(4-Carboxybenzaldehyde) 2.5e-05 M
Homo sapiens: alcohol dehydrogenase (NADP+) (EC 1.1.1.2), AKR1A1 (P14550). Source: The C-terminal loop of aldehyde reductase determines the substrate and inhibitor  specificity (PMID 8916913).
  - H+ + 4-Carboxybenzaldehyde + NADPH => 4-Carboxybenzyl alcohol + NADP+; rate law Michaelis-Menten; recombinant; pH 7, 25 °C; concentration(NADPH) 0.0002 M, kcat/Km(4-Carboxybenzaldehyde) 9.753e+04 M^-1 s^-1, kcat 3.7 s^-1, Km(4-Carboxybenzaldehyde) 3.8e-05 M
  - NADPH + 4-Carboxybenzaldehyde + H+ => 4-Carboxybenzyl alcohol + NADP+; kcat 2.5 s^-1, concentration(NADPH) 0.0002 M, kcat/Km(4-Carboxybenzaldehyde) 642 M^-1 s^-1, Km(4-Carboxybenzaldehyde) 0.004 M
  - 4-Carboxybenzaldehyde + NADPH + H+ => NADP+ + 4-Carboxybenzyl alcohol; kcat 6.8 s^-1, kcat/Km(4-Carboxybenzaldehyde) 6.317e+04 M^-1 s^-1, Km(4-Carboxybenzaldehyde) 0.00011 M, concentration(NADPH) 0.0002 M
Homo sapiens: aldehyde reductase (EC 1.1.1.21), AKR1B10 (O60218). Source: Identification and characterization of a novel human aldose reductase-like gene (PMID 9565553).
  - NADPH + 4-Carboxybenzaldehyde + H+ => NADP+ + 4-Carboxybenzyl alcohol; rate law Michaelis-Menten; recombinant; pH 7, 30 °C; concentration(NADPH) 0.0002 M, concentration(4-Carboxybenzaldehyde) 0 to 0.00025 M, Km(4-Carboxybenzaldehyde) 3.1e-05 M, kcat 6.367 s^-1
Homo sapiens: aldehyde reductase (EC 1.1.1.21), AKR1B1 (P15121). Source: Identification and characterization of a novel human aldose reductase-like gene (PMID 9565553).
  - NADPH + H+ + 4-Carboxybenzaldehyde => 4-Carboxybenzyl alcohol + NADP+; rate law Michaelis-Menten; recombinant; pH 6.2, 30 °C; kcat 7.283 s^-1, concentration(4-Carboxybenzaldehyde) 0 to 0.00025 M, Km(4-Carboxybenzaldehyde) 1.2e-05 M, concentration(NADPH) 0.0002 M
Mus musculus: With NAD(+) or NADP(+) as acceptor (EC 1.1.1). Source: Mouse liver dihydrodiol dehydrogenases. Identity of the predominant and a minor form with 17 beta-hydroxysteroid dehydrogenase and aldehyde reductase (PMID 3276326).
  - H+ + 4-Carboxybenzaldehyde + NADPH => 4-Carboxybenzyl alcohol + NADP+; tissue liver; pH 6, 25 °C; concentration(NADPH) 8e-05 M, Vmax 0.001215 mol s^-1 g^-1, Km(4-Carboxybenzaldehyde) 6.3e-05 M
Sus scrofa: alcohol dehydrogenase (NADP+) (EC 1.1.1.2), AKR1A1 (P50578). Source: The purification and properties of an NADPH-linked aldehyde reductase from pig brain (PMID 4145890).
  - 4-Carboxybenzaldehyde + NADPH + H+ => NADP+ + 4-Carboxybenzyl alcohol; tissue brain; rate law Substrate inhibition; pH 7.2, 30 °C; Km(4-Carboxybenzaldehyde) 4.5e-05 M, concentration(NADPH) 0.00015 M
Sus scrofa: alcohol dehydrogenase (NADP+) (EC 1.1.1.2), AKR1A1 (P50578). Source: Triphosphopyridine Nucleotide-linked Aldehyde Reductase (PMID 4402936).
  - NADPH + H+ + 4-Carboxybenzaldehyde => 4-Carboxybenzyl alcohol + NADP+; tissue kidney; pH 7, 25 °C; kcat 21.67 s^-1, Km(4-Carboxybenzaldehyde) 7.8e-05 M, concentration(4-Carboxybenzaldehyde) 0.001 M, concentration(NADPH) 0.0002 M